# n UDP-N-acetyl-D-glucosamine + G13173 <=> n UDP + alpha-O-GlcNAcylated WTA
KEGG reaction R12870

[Equation]
n UDP-N-acetyl-D-glucosamine + G13173 <=> n UDP + alpha-O-GlcNAcylated WTA

[Pathways]
  Teichoic acid biosynthesis (map00552)

[Enzymes]
  poly(ribitol-phosphate) alpha-N-acetylglucosaminyltransferase (EC 2.4.1.70)

[Orthologs]
  poly(ribitol-phosphate) alpha-N-acetylglucosaminyltransferase (tarM, K22710)

[Comment]
  Same as: R12037
